Transport of the SLBP Dependant Mature mRNA

Organism: Homo sapiens
Source: Reactome R-HSA-159230

Part of: Transport of Mature mRNAs Derived from Intronless Transcripts

Transport of U7 snRNP and stem-loop binding protein (SLBP) processed mRNA.

Steps in order:

1. Docking of Mature Replication Dependent Histone mRNA with the NPC
Histone mRNAs are exported by a mechanism that requires TAP, the key factor requires for transport of polyadenylated mRNAs. How TAP is recruited to the histone mRNAs is not known, but it is clear that transport can occur in the absence of either the stemloop or of SLBP. The stemloop and SLBP enhance the rate of transport of histone mRNAs in Xenopus oocytes, but are not essential for transport
Equation: Mature Intronless transcript derived Histone mRNA:SLBP:CBP80:CBP20 + ALYREF + NXF1 -> Mature intronless transcript derived Histone mRNA:SLBP:TAP:Aly/Ref complex + NCBP2 + NCBP1
Takes place in: nucleoplasm
Activators (+): Nuclear Pore Complex (NPC) [nuclear envelope]
Where:
  Mature Intronless transcript derived Histone mRNA:SLBP:CBP80:CBP20 = complex of Mature Intronless transcript derived Histone mRNA, SLBP, NCBP2, NCBP1
  Mature intronless transcript derived Histone mRNA:SLBP:TAP:Aly/Ref complex = complex of Mature Intronless transcript derived Histone mRNA, SLBP, ALYREF, NXF1
  Nuclear Pore Complex (NPC) = complex of 16 NUP210, 32 Nup107-160 complex, 32 Nup62 Complex, 32 Nup93 complex, 16 Tpr, 16 POM121, 32 Nup50, 8 Nup153, 8 AAAS(1-546), 8 Nup214, 48 RAE1, 8 NUP98, 16 Nup188, 8 RANBP2, 16 NUPL2 (NUP42), 32 NDC1, 32 Nup88, 16 SEH1L-2
  Nup107-160 complex = complex of Nup107, SEC13, NUP98-5, Nup37, Nup133, SEH1L-1, Nup85, Nup160, Nup43
  Nup62 Complex = complex of Nup62, Nup54, NUP58
  NUP58 = any of NUP58-1, NUP58-2
  Nup93 complex = complex of Nup93, NUP35, Nup205, Nup155
  POM121 = any of POM121, POM121C
  NUP98 = any of NUP98-4, NUP98-3
PMID: 2017161
Follows, from another pathway: Cleavage of the 3'-end of Replication Dependent Histone Pre-mRNA (in SLBP Dependent Processing of Replication-Dependent Histone Pre-mRNAs)
Leads to: step 2

2. Transport of the Mature IntronlessTranscript Derived Histone mRNA:SLBP:TAP:Aly/Ref complex through the NPC
Once the transport complex is fully assembled the mature mRNA can be translocated from the nucleoplasm to the cytoplasm. The assembled complex starts at the nucleoplasmic basket, travels through the pore, and ends it journey at the cytoplasmic face of the nuclear pore complex.
Equation: Mature intronless transcript derived Histone mRNA:SLBP:TAP:Aly/Ref complex [nucleoplasm] -> Mature intronless transcript derived Histone mRNA:SLBP:TAP:Aly/Ref complex [cytosol]
Activators (+): Nuclear Pore Complex (NPC) [nuclear envelope]
PMID: 2017161, 23804756
Leads to: step 3

3. Release of the Mature intronless transcript derived Histone mRNA:SLBP:eIF4E Complex
At some point eIF4E binds the mature mRNA. While TAP and Aly/Ref are released and will be reycled back to the nucleoplasm (Hung et al.2010, Lindtner et al. 2002).
Equation: Mature intronless transcript derived Histone mRNA:SLBP:TAP:Aly/Ref complex + eIF4E -> NXF1 + ALYREF + Mature intronless transcript derived Histone mRNA:SLBP:eIF4E Complex
Takes place in: cytosol
Activators (+): Nuclear Pore Complex (NPC) [nuclear envelope]
Where:
  Mature intronless transcript derived Histone mRNA:SLBP:eIF4E Complex = complex of Mature intronless transcript derived Histone mRNA, SLBP, eIF4E
PMID: 12003494, 20129943
Leads on, in another pathway, to: eIF4F binds to mRNP (in Activation of the mRNA upon binding of the cap-binding complex and eIFs, and subsequent binding to 43S)

Members (36): AAAS, ALYREF, EIF4E, NCBP1, NCBP2, NDC1, NUP107, NUP133, NUP153, NUP155, NUP160, NUP188, NUP205, NUP210, NUP214, NUP35, NUP37, NUP42, NUP43, NUP50, NUP54, NUP58, NUP62, NUP85, NUP88, NUP93, NUP98, NXF1, POM121, POM121C, RAE1, RANBP2, SEC13, SEH1L, SLBP, TPR